Pathway figure: BCAA metabolism and tumours
Paper: Multiple roles of branched-chain amino acid metabolism in tumour progression. Lin Wang, et al. J Biomed Sci. 2025;32(NA). PMC11983764, F1
Text mining of the figure suggests these Homo sapiens genes: GPRC5C, BCAT1, SLC25A44, BCAT2, BCKDK, PPM1K

Caption: BCAA metabolism and tumours. BCAAs (leucine, isoleucine, valine) are transported into the cell by LAT1 and catalysed by BCAT1 to produce BCKAs in the cytoplasm. After entering the mitochondria through the SLC25A44 transporter, BCKAs can be catalysed by BCAT2 for transamination and then undergo irreversible oxidative decarboxylation to generate branchchain acyl coenzymes through BCKDH, and then generate acetyl-CoA and succinyl-coenzyme A through a series of pathways to enter the TCA cycle for functional production. The activity of BCKDH is regulated by BCKDK and PPM1K. The phosphorylation of BCKDH by BCKDK inhibits BCKDH activity, whereas PPM1K dephosphorylates BCKDH and activates BCKDH. Elevated levels of LAT1-mediated BCAAs lead to the proliferation of HCC cells and drug resistance in breast cancer patients. GPRC5C increases the aggressiveness of AML through the NF-κB-LAT1. The LAT1 inhibitor JPH203.The BCAT1 inhibitor EB and WQQ-345. The BCAT2 inhibitor 2-Aryl Benzimidazole
